octacosanoyl-CoA + sphinganine = N-(octacosanoyl)-sphinganine + CoA + H(+)
Rhea reaction RHEA:36675

Left side:
- octacosanoyl-CoA [montanoyl-CoA(4−)]: CHEBI:74141; formula C49H86N7O17P3S, charge -4; SMILES CCCCCCCCCCCCCCCCCCCCCCCCCCCC(=O)SCCNC(=O)CCNC(=O)[C@H](O)C(C)(C)COP(=O)([O-])OP(=O)([O-])OC[C@H]1O[C@@H](n2cnc3c(N)ncnc32)[C@H](O)[C@@H]1OP(=O)([O-])[O-]
- sphinganine [sphinganine(1+)]: CHEBI:57817; formula C18H40NO2, charge 1; SMILES CCCCCCCCCCCCCCC[C@@H](O)[C@@H]([NH3+])CO
Right side:
- N-(octacosanoyl)-sphinganine [N-octacosanoylsphinganine]: CHEBI:72019; formula C46H93NO3, charge 0; SMILES CCCCCCCCCCCCCCCCCCCCCCCCCCCC(=O)N[C@@H](CO)[C@H](O)CCCCCCCCCCCCCCC
- CoA [coenzyme A(4−)]: CHEBI:57287; formula C21H32N7O16P3S, charge -4; SMILES CC(C)(COP(=O)([O-])OP(=O)([O-])OC[C@H]1O[C@@H](n2cnc3c(N)ncnc32)[C@H](O)[C@@H]1OP(=O)([O-])[O-])[C@@H](O)C(=O)NCCC(=O)NCCS
- H(+) [hydron]: CHEBI:15378; formula H, charge 1; SMILES [H+]
Reaction SMILES (left to right): CCCCCCCCCCCCCCCCCCCCCCCCCCCC(=O)SCCNC(=O)CCNC(=O)[C@H](O)C(C)(C)COP(=O)([O-])OP(=O)([O-])OC[C@H]1O[C@@H](N2C=NC3=C2N=CN=C3N)[C@H](O)[C@@H]1OP(=O)([O-])[O-].CCCCCCCCCCCCCCC[C@@H](O)[C@@H]([NH3+])CO>>CCCCCCCCCCCCCCCCCCCCCCCCCCCC(=O)N[C@@H](CO)[C@H](O)CCCCCCCCCCCCCCC.CC(C)(COP(=O)([O-])OP(=O)([O-])OC[C@H]1O[C@@H](N2C=NC3=C2N=CN=C3N)[C@H](O)[C@@H]1OP(=O)([O-])[O-])[C@@H](O)C(=O)NCCC(=O)NCCS.[H+]
Status: approved, chemically balanced.
Specific form of: sphinganine + a fatty acyl-CoA = an N-acylsphinganine + CoA + H(+) (RHEA:34735)

Enzymes curated in Swiss-Prot (2 proteins, 2 organisms):
- Homo sapiens (Human): CERS3, Ceramide synthase 3 (Q8IU89; physiological direction left-to-right; experimental; PMID:22038835)
- Mus musculus (Mouse): Cers3, Ceramide synthase 3 (Q1A3B0; physiological direction left-to-right; experimental; PMID:22038835)

Literature: PMID:22038835
